Ortholog: small subunit ribosomal protein SAe
KEGG ortholog K02998
Symbol: RP-SAe, RPSA

Pathways:
Ribosome (map03010)
Coronavirus disease - COVID-19 (map05171)

Diseases:
Congenital asplenia (H01435)

Functional classification:
KEGG Orthology (KO) > Brite Hierarchies > Protein families: genetic information processing > Ribosome
Ribosome > Ribosomal proteins > Eukaryotes > Small subunit
Ribosomal proteins [br01610.html] > Ribosomal proteins in prokaryotes and eukaryotes

Genes in model organisms:
Homo sapiens (human): RPSA2, RPSA
Mus musculus (house mouse): Rpsa
Drosophila melanogaster (fruit fly): sta
Caenorhabditis elegans (nematode): rps-0
Saccharomyces cerevisiae (budding yeast): RPS0A, RPS0B
Arabidopsis thaliana (thale cress): P40, RPSAb
Rattus norvegicus (rat): Rpsa
Danio rerio (zebrafish): rpsa
Schizosaccharomyces pombe (fission yeast): rps001, rps002
Oryza sativa japonica (Japanese rice): 107276998, 4343909, 9272225

Cross-references:
COG: COG0052
GO: 0022627

References:
Kim K et al. The protein phosphatase-1 targeting subunit TIMAP regulates LAMR1 phosphorylation. Biochem Biophys Res Commun 338:1327-34 (2005) doi:10.1016/j.bbrc.2005.10.089
Ardini E et al. The 67-kDa laminin receptor originated from a ribosomal protein that acquired a dual function during evolution. Mol Biol Evol 15:1017-25 (1998) PMID:9718729
Tabb-Massey A et al. Ribosomal proteins Rps0 and Rps21 of Saccharomyces cerevisiae have overlapping functions in the maturation of the 3' end of 18S rRNA. Nucleic Acids Res 31:6798-805 (2003) doi:10.1093/nar/gkg899
